GCS-100
Homo sapiens, Comparative Toxicogenomics Database, MeSH C505531

GCS-100 results in increased cleavage of protein:
- PARP1 (PMID 16166312)

Interactions in context:
- CAPN2 protein promotes the reaction [GCS-100 inhibits the reaction [GAL3 protein results in increased susceptibility to Cisplatin]] (PMID 21368866)
- [GCS-100 co-treated with Dexamethasone] results in increased activity of CASP3 protein (PMID 16166312)
- GCS-100 promotes the reaction [Cisplatin results in increased activity of CASP3 protein] (PMID 21368866)
- GCS-100 results in increased cleavage of and results in increased activity of CASP3 protein (PMID 16166312)
- GCS-100 results in increased cleavage of and results in increased activity of CASP8 protein (PMID 16166312)
- [GCS-100 co-treated with Dexamethasone] affects the localization of CYCS protein (PMID 16166312)
- [GCS-100 co-treated with Dexamethasone] affects the localization of DIABLO protein (PMID 16166312)
- GCS-100 binds to and results in decreased activity of GAL3 protein (PMID 21368866)
- GCS-100 inhibits the reaction [GAL3 protein results in increased susceptibility to Cisplatin] (PMID 21368866)
- [GCS-100 co-treated with Dexamethasone] results in decreased expression of LGALS3 protein (PMID 16166312)

Effects on cell and tissue processes:
- GCS-100 results in increased apoptotic process, in Blood, Cell Line, Tumor (PMID 16166312)
- GCS-100 results in increased apoptotic process, in Blood (PMID 16166312)
- GCS-100 results in decreased cell population proliferation, in Blood, Cell Line, Tumor (PMID 16166312)
